ELOVL4 (Homo sapiens): relations recorded in Comparative Toxicogenomics Database
Gene-to-gene relations here were derived automatically, often by joining two papers through a shared chemical. They need not mean that one gene acts on the other.

ELOVL4 has its expression controlled by NOG [PMID 27188386].
ELOVL4 is affected by 2,3,7,8-tetrachlorodibenzodioxine [PMID 23152189, 33387578]; Arsenic [PMID 32525701]; CGP 52608 [PMID 28238834]; aldehyde [PMID 25014914]; benzo[a]pyrene [PMID 27901495]; bisphenol A [PMID 31601247]; butanal [PMID 26079696]; copper(II) sulfate [PMID 19549813]; dorsomorphin [PMID 27188386]; hydroquinone [PMID 31256213]; isotretinoin [PMID 20436886]; methylisothiazolinone [PMID 31629900]; pentanal [PMID 26079696]; perfluorooctanoic acid [PMID 37738295]; permethrin [PMID 37047231]; pioglitazone [PMID 30031879]; potassium chromate [PMID 22714537]; propanal [PMID 26079696]; silicon dioxide [PMID 23806026, 25351596, 25895662]; sodium arsenite [PMID 22714537]; sunitinib [PMID 31533062]; temozolomide [PMID 31758290]; trichostatin A [PMID 24935251, 26272509, 27188386]; triclosan [PMID 30510588]; urethane [PMID 28818685].
ELOVL4 is affected by valproic acid [PMID 23179753, 25979313, 27188386, 28001369, 29154799].
ELOVL4 is in a complex with RORA.